Glycan: (GlcNAc)2 (Man)6 (Asn)1
KEGG glycan G12080

## Properties
* Mass: 1379.2 (Asn)
* Composition: (GlcNAc)2 (Man)6 (Asn)1

## Cross-references
* CCSD
* GlyTouCan: G80966KZ
* JCGGDB: JCGG-STR014537
